MNXR160705: Transport of Phenylpyruvate via Proton Symport

Reaction: PMF [side 1] + 3-phenylpyruvate [side 1] = PMF [side 2] + 3-phenylpyruvate [side 2]
Mass and charge balanced. Transport between compartments.
Compounds:
- PMF (MNXM01; mnx:PMF), H, charge 1, SMILES [H+]
- 3-phenylpyruvate (MNXM730221; chebi:18005), C9H7O3, charge -1, SMILES O=C([O-])C(=O)CC1=CC=CC=C1

The same reaction in each source database:
- BiGG PHPYRte (Transport of Phenylpyruvate via Proton Symport): H+ [cytosol] + Phenylpyruvate [cytosol] = H+ [extracellular] + Phenylpyruvate [extracellular]
- BiGG PHPYRtm (Transport of Phenylpyruvate via Proton Symport, Mitochondrial): H+ [cytosol] + Phenylpyruvate [cytosol] = H+ [mitochondrion] + Phenylpyruvate [mitochondrion]
- BiGG PHPYRtpp (Phenylpyruvate transport in via proton symport): H+ [cytosol] + Phenylpyruvate [cytosol] = H+ [periplasm] + Phenylpyruvate [periplasm]
- VMH PHPYRt2r: h [extracellular] + keto-phenylpyruvate [extracellular] => h [cytosol] + keto-phenylpyruvate [cytosol]
- VMH PHPYRt2rpp: h [periplasm] + keto-phenylpyruvate [periplasm] => h [cytosol] + keto-phenylpyruvate [cytosol]
- VMH PHPYRte: h [extracellular] + keto-phenylpyruvate [extracellular] => h [cytosol] + keto-phenylpyruvate [cytosol]
- VMH PHPYRtm: h [mitochondrion] + keto-phenylpyruvate [mitochondrion] => h [cytosol] + keto-phenylpyruvate [cytosol]
